Overview of the p38 MAPK pathway
The Emerging Role of p38 Mitogen-Activated Protein Kinase in Multiple Sclerosis and Its Models. Dimitry N. Krementsov, et al. Mol Cell Biol. 2013 Oct;33(19):3728-3734. PMC3811866, F2

Overview of the p38 MAPK pathway. The four different members of the p38 MAPK group (p38α, p38β, p38γ, and p38δ) are activated by phosphorylation by MAPK kinases MKK3 and MKK6. These MKKs are phosphorylated by a large group of MKK kinases (MKKKs) that are activated in response to different stimuli, such as inflammatory mediators and environmental stress. p38 MAPKs mediated various cellular processes.
